# Transferred to 1.5.8.2
EC 1.5.99.7
Class: Oxidoreductases > Acting on the CH-NH group of donors > With unknown physiological acceptors

Comment:
Transferred entry: trimethylamine dehydrogenase. Now EC 1.5.8.2, trimethylamine dehydrogenase

History:
EC 1.5.99.7 created 1976, deleted 2002
